L-arginine degradation via AST pathway in Burkholderia mallei (strain NCTC 10247)

Class: Amino-acid degradation

Sub-pathway: L-glutamate and succinate from L-arginine
Step 2 of 5: N-succinylarginine dihydrolase, gene astB (BMA10247_1732), UniProt A3MLY7, EC 3.5.3.23
  N(2)-succinyl-L-arginine + 2 H2O + 2 H(+) = N(2)-succinyl-L-ornithine + 2 NH4(+) + CO2 [RHEA:19533]
  Function: Catalyzes the hydrolysis of N(2)-succinylarginine into N(2)-succinylornithine, ammonia and CO(2).
  Evidence for the pathway: by sequence model
